Reaction: GDP-mannose:3-phosphoglycerate 3-a-D-mannosyltransferase
KEGG reaction R05768

[Equation]
GDP-mannose + 3-Phospho-D-glycerate <=> GDP + 2-(alpha-D-Mannosyl)-3-phosphoglycerate

[Compounds]
  GDP (C00035, C10H15N5O11P2)
  GDP-mannose (C00096, C16H25N5O16P2)
  3-Phospho-D-glycerate (C00197, C3H7O7P)
  2-(alpha-D-Mannosyl)-3-phosphoglycerate (C11516, C9H17O12P)

[Substrate-product pairs]
  GDP / GDP-mannose (RC00005)
  3-Phospho-D-glycerate / 2-(alpha-D-Mannosyl)-3-phosphoglycerate (RC00397)
  GDP-mannose / 2-(alpha-D-Mannosyl)-3-phosphoglycerate (RC02748)

[Pathways]
  Fructose and mannose metabolism (map00051)
  Metabolic pathways (map01100)

[Enzymes]
  mannosyl-3-phosphoglycerate synthase (EC 2.4.1.217)

[Orthologs]
  mannosyl-3-phosphoglycerate synthase (K05947)

[Cross-references]
  RHEA: 13540
